L-histidine degradation into L-glutamate in Shewanella baltica (strain OS223)

Class: Amino-acid degradation

Sub-pathway: N-formimidoyl-L-glutamate from L-histidine
Step 2 of 3: Urocanate hydratase, gene hutU (Sbal223_0102), UniProt B8E3L7, EC 4.2.1.49
  4-imidazolone-5-propanoate = trans-urocanate + H2O [RHEA:13101]
  Cofactors: NAD(+)
  Location: Cytoplasm
  Evidence for the pathway: by sequence model
Step 3 of 3: Imidazolonepropionase, gene hutI (Sbal223_0099), UniProt B8E3L5, EC 3.5.2.7
  4-imidazolone-5-propanoate + H2O = N-formimidoyl-L-glutamate [RHEA:23660]
  Cofactors: Zn(2+), Fe(3+)
  Location: Cytoplasm
  Function: Catalyzes the hydrolytic cleavage of the carbon-nitrogen bond in imidazolone-5-propanoate to yield N-formimidoyl-L-glutamate. It is the third step in the universal histidine degradation pathway.
  Evidence for the pathway: by sequence model
